ArgR regulon
Arthrobacter sp. FB24, RegPrecise 3

Biological process: Arginine biosynthesis
Effector: Arginine
Regulator family: ArgR
Regulator locus tag: Arth_1501
Regulog: ArgR - Micrococcineae
Regulator type: Transcription factor
Regulation mode: repressor (activator)
Size: 8 genes in 1 operons
Method: comparative genomics reconstruction; positions are relative to the first gene's start codon

Regulated operons:
- argC-argJ-argB-argD-argF-argR-argG-argH. Site: ATGCATAAATATCGGG at -49 (score 4.2). Genes: argC (Arth_1496): N-acetyl-gamma-glutamyl-phosphate reductase (EC 1.2.1.38); argJ (Arth_1497): Glutamate N-acetyltransferase (EC 2.3.1.35) / N-acetylglutamate synthase (EC 2.3.1.1); argB (Arth_1498): Acetylglutamate kinase (EC 2.7.2.8); argD (Arth_1499): Acetylornithine aminotransferase (EC 2.6.1.11) / N-succinyl-L,L-diaminopimelate aminotransferase (EC 2.6.1.17); argF (Arth_1500): Ornithine carbamoyltransferase (EC 2.1.3.3); argR (Arth_1501): Arginine metabolism transcriptional regulator ArgR, ArgR family; argG (Arth_1502): Argininosuccinate synthase (EC 6.3.4.5); argH (Arth_1503): Argininosuccinate lyase (EC 4.3.2.1).
